Pathway figure: Transcriptional network motifs
Paper: “Neural Networks” in Bacteria: Making Connections. Judith P. Armitage, et al. J Bacteriol. 2005 Jan;187(1):26-36. PMC538844, F1

Caption: Transcriptional network motifs. Complex transcription networks are made out of simple network motifs (, ): patterns that recur throughout the network much more frequently than in randomized networks. Each of the network motif circuits has a defined information processing role. The feed-forward loop circuit (a), which appears in hundreds of systems from bacteria to humans, acts as a persistence detector () (b): it filters out short input pulses and responds only to persistent signals. The single-input module (c) can generate temporal expression programs. It allows serial expression of genes by means of differential activation thresholds by the master regulator (d). The single-input module in the arginine biosynthesis system of E. coli (e) was experimentally found to generate a temporal order of genes by means of high-resolution expression measurement employing fluorescent reporter strains (). Strikingly, the temporal order corresponds to the order of the gene products in the metabolic pathway: the closer the gene to the beginning of the pathway, the earlier its expression. Thus, evolution uses a just in time production strategy, similar to engineering principles of production pipelines. (Figure kindly provided by Uri Alon.)
